Wdfy3: innate immunity interactions
Curated in InnateDB. Organism: Mus musculus.

- ATG5 interacts with Wdfy3 (physical association). coimmunoprecipitation, fibroblast, embryonic fibroblast cell line, PMID 20417604